Nlrp6 (MGI:MGI:2141990)
Organism: Mus musculus
Type: Gene Ontology causal activity model

Annotated activities:
- Nlrp6 acts causally upstream of or within pyroptotic inflammatory response (occurs in neutrophil; occurs in lung; happens during defense response to Gram-positive bacterium) [mutant phenotype: PMID 30248149]
- Nlrp6 acts causally upstream of or within response to bacterium (occurs in intestine) [mutant phenotype: PMID 24581500]
- Nlrp6 acts causally upstream of or within negative regulation of canonical NF-kappaB signal transduction [mutant phenotype: PMID 22763455]
- Nlrp6 acts causally upstream of or within obsolete activation of cysteine-type endopeptidase activity (occurs in macrophage) [mutant phenotype: PMID 30248149]
- Nlrp6 acts causally upstream of or within necroptotic process (occurs in macrophage; occurs in lung; happens during defense response to Gram-positive bacterium; input Ripk3) [mutant phenotype: PMID 30248149]
- Nlrp6 acts causally upstream of or within regulation of autophagy [mutant phenotype: PMID 24581500]
- Nlrp6 acts causally upstream of or within negative regulation of toll-like receptor signaling pathway [mutant phenotype: PMID 22763455]
- Nlrp6 acts causally upstream of or within negative regulation of MAPK cascade [mutant phenotype: PMID 22763455]
- Nlrp6 acts causally upstream of or within interleukin-18 production [mutant phenotype: PMID 30248149]
- Nlrp6 acts causally upstream of or within wound healing [mutant phenotype: PMID 21593405]
- Nlrp6 acts causally upstream of or within acute inflammatory response to antigenic stimulus (occurs in lung; occurs in macrophage) [mutant phenotype: PMID 30248149]
- Nlrp6 acts causally upstream of or within neutrophil-mediated killing of gram-positive bacterium (occurs in lung) [mutant phenotype: PMID 30248149]
- Nlrp6 acts causally upstream of or within negative regulation of type II interferon production (occurs in lung; occurs in natural killer cell) [mutant phenotype: PMID 30248149]
- Nlrp6 acts causally upstream of or within necroptotic process (occurs in neutrophil; occurs in lung; happens during defense response to Gram-positive bacterium; input Ripk3) [mutant phenotype: PMID 30248149]
- Nlrp6 acts causally upstream of or within pyroptotic inflammatory response (occurs in macrophage; occurs in lung; happens during defense response to Gram-positive bacterium) [mutant phenotype: PMID 30248149]
- Nlrp6 acts causally upstream of or within response to bacterium [mutant phenotype: PMID 23075849]
- Nlrp6 acts causally upstream of or within negative regulation of immune response [mutant phenotype: PMID 22763455]
- Nlrp6 acts causally upstream of or within interleukin-1 beta production [mutant phenotype: PMID 30248149]
- Nlrp6 acts causally upstream of or within regulation of inflammatory response [mutant phenotype: PMID 23696660]
- Nlrp6 acts causally upstream of or within acute inflammatory response (occurs in macrophage; occurs in lung) [mutant phenotype: PMID 30248149]
- Nlrp6 acts causally upstream of or within regulation of mucus secretion [mutant phenotype: PMID 24581500]
Other statements:
- Nlrp6 (part of canonical inflammasome complex (located in macrophage (part of lung))) [direct assay: PMID 30248149]